Increased, recruitment of inflammatory cells leads to Hyperinflammation
Key event relationship 2354, AOP-Wiki
Upstream event: Increased, recruitment of inflammatory cells
Downstream event: Hyperinflammation

Part of:
- Decreased fibrinolysis and activated bradykinin system leading to hyperinflammation (AOP 392)
- Binding of SARS-CoV-2 to ACE2 leads to hyperinflammation (via cell death) (AOP 468)

Description:
The recruitment of proinflammatory cells occurs as a result of proinflammatory mediator signaling, recruiting the cells, such as monocytes which can differentiate into different macrophage types, to clear out invading toxic pathogens. However, when invading toxic pathogens are not properly cleared out and pro-inflammatory mediators are not controlled, the proinflammatory cells persist, causing a positive feedback loop leading to a dysregulated para-inflammation, which is responsible for chronic inflammation conditions (Medzhitov et al). This persistence causes over-activated proinflammatory macrophages, recruitment of neutrophils, and mass levels of proinflammatory cytokines (Medzhitov et al). Hyperinflammation properties include higher levels of inflammatory markers in blood (CRP, ferritin, and D- dimers), increased neutrophil to lymphocyte ratio, and increased proinflammatory cytokines.
In COVID-19 patients, monocytes are derived into pro-inflammatory macrophages as a result of SARS-COV-2 infection (Merad et al). Pro-inflammatory macrophages along with neutrophils and T-cells are recruited into the lung epithelium and exacerbate inflammation by establishing the proinflammatory feedback loop that persists and causes the hyperinflammatory state (Gustine et al). Hyperinflammation in COVID-19 is also triggered by pyroptosis and tissue damage (reviewed in Tan et al. 2021 https://doi.org/10.3389/fimmu.2021.742941). SARS-COV-2 activates Gasdermin D (GSDMD), a key trigger of pyroptosis in pro-inflammatory macrophages. When pyroptosis causes cell death in these macrophages, it releases mass amounts of pro-inflammatory cytokines, ROS, and LDH, leading to hyperinflammation (Zhang et al). A number of so called alarmins have been associated with the evolution towards hyperinflammation. Alarmins are a family of immunomodulatory proteins that act as damage-associated molecular patterns (DAMPs) and recruit and activate various immune cells such as monocytes, macrophages, lymphoid cells and myeloid dendritic cells. Multiple proteins from this family, including especially IL33 and S100 family proteins (S100A4, S100A7, S100A9, S100A12, S100B, and S100P) have been identified to be associated with the later stages of inflammation culminating in hyperinflammation in the lungs (Desvaux et al. 2021 https://doi.org/10.1371/journal.pone.0254374). IL33 and the S100 family proteins can stimulate production of IL1B, IL6 and TNFA, some of the hallmark molecules associated with hyperinflammation (reviewed in Desvaux et al. 2021).

Known modulating factors:
Modulating Factor (MF) | MF Specification | Effect(s) on the KER | Reference(s)
SEX | female sex (XX chromosomes) | Females produce higher amounts of the antiviral infection cytokine IFN- a than men [1]. Estrogens are critical regulators of gene expression and functions in innate immune cells, including monocytes, macrophages, and dendritic cells, as well as lymphocytes such as T-helper 1/2 (TH1/2) cells, regulatory T-cells (Tregs), and B cells. One of the major forms of estrogen, estradiol, has been shown to dampen the production of excessive innate inflammatory cytokines by monocytes and macrophages [2]. In the presence of progesterone, CD4+ T-helper cells skew from Th-1 to Th-2 in the production of anti-inflammatory cytokines, specifically IL-4 and IL-10 [3]. The cellular types involved in male and female immune responses to SARS-CoV-2 are distinct and immune response in females is enriched with activated T-cells [1]. In lactating women, higher SARS-CoV-2 reactive memory B-cells and antibody titers have been associated with the hormone prolactin [4]. Poor T-cell response to SARS-CoV-2 correlates with worse disease progression in female patients.
1.) DOI: 10.1038/s41586-020-2700-3
2.) DOI: 10.1038/s41577-020-0348-8
3.) DOI: 10.1016/S0140-6736(20)31561-0
4.) DOI: 10.1016/j.xcrm.2021.100468
male sex (XY chromosomes)
Males display a higher innate immune response to SARS-CoV-2 than females,which conditions their cytokine profile. Men have higher levels of the innate immune cytokines IL-8 and IL-18 in circulation [1]. Moreover, elderly men in particular display autoantibodies against IFN-a more frequently [5]. The cellular types involved in male and female immune responses to SARS-CoV-2 are distinct. Men display higher circulating levels of non-classical monocytes [1]. Higher innate immune activation in men leads to higher plasma levels of the inflammatory cytokines IFN-a [6], IL-8 and IL-18 [1], driving hyperinflammation and more pronounced lymphopenia in males.
5.) DOI: 10.1126/science.abd4585
6.) DOI: 10.3389/fimmu.2021.739757
Age
Young/old people
During aging, a subclinical chronic inflammatory response develops leading to an immune senescent state, where pathogen protective immune responses are impaired, but the production of inflammatory cytokines, such as IL-6, is increased. This process is called inflammaging. The persistent IL-6 elevation can induce lung tissue inflammation and mortality. The rate of inflammaging is higher in men and accelerated inflammaging is believed to worsen COVID-19 outcomes [1]. The chronic inflammatory status is associated with a dramatic depletion of B lymphocyte-driven acquired immunity. Aging also attenuates the upregulation of co-stimulatory molecules critical for T-cell priming and reduces antiviral IFN production by alveolar macrophages and dendritic cells (DCs) in response to infection with the influenza virus [2].
1) 10.1016/j.cytogfr.2020.04.005
2) 10.1016/j.cger.2017.06.002
Vitamin D (low evidence)
Vitamin D deficiency
Vitamin D deficiency was shown to promote intestinal mucosal barrier dysfunction with higher permeability in infection-induced or TNF-treated cells and in in vivo colitis models [1,2]. An association between increased markers of intestinal permeability and vitamin D deficiency has been observed in critically ill subjects from ICU [3].
[1] doi: 10.1093/infdis/jiu235
[2] doi: 10.1097/MIB.0000000000000526
[3] doi: 10.1136/jim-2019-001132
Genetic factors
The inflammatory response manifested by increased cytokine levels results in inhibition of heme oxygenase (HO-1), with a subsequent loss of cytoprotection. In the 50-non-coding regions of the HO-1 gene, there are two polymorphic sites, namely the (GT)n dinucleotide and T (-413) A sites, which regulate the transcriptional activity of HO-1. These polymorphisms have been shown to be associated with the occurrence and progression of numerous diseases, including COVID-19 [1]. The timing of the IFN response to SARS-CoV-2 infection can vary with viral load and genetic differences in host response. When the viral load is low, IFN responses are engaged and contribute to viral clearance, resulting in mild infection. When viral load is high and/or genetic factors slow antiviral responses, virus replication can delay the IFN response and cytokine storm can occur before adaptive responses clear the virus, resulting in severe disease including MIS-C [2].
[1] doi: 10.1016/j.freeradbiomed.2020.10.016
[2] doi: 10.1038/s41577-020-0367-5
Air pollution
Air pollution, particularly PM2.5
Air pollution and PM2.5 induce detrimental recruitment of cytotoxic effectors that contribute to tissue damage and sustained hyperinflammation.
Pulmonary macrophages have been shown to be hyper-activated in the lungs of COVID-19 patients. This, in turn, can result in detrimental recruitment of cytotoxic effectors that affect tissue damage and hyperinflmmation [1]. Furthermore, air pollution induces imbalanced activation of cytotoxic and protective immune effectors [2].
[1] https://doi.org/10.3389/fimmu.2021.720109
[2] https://doi.org/10.3389/fncel.2021.647643
Pre-existing heart failure
Hyperinflammation is one of the hallmarks of HF and counteracting the inflammatory response has been for
years a target for various experimental therapies [1]. Crucial pro-inflammatory mediators
such as TNF-α, IL-1 and IL-6 have been shown to affect endothelial inflammation, leading
to the recruitment of monocytes, themselves secreting cytokines, thus contributing to the
cytokine storm [2].
ACE2 downregulation leads to a shift towards the Ang II/AT1R pathway, and a proinflammatory
response leading to the recruitment of inflammatory cells, such as monocytes and macrophages in the heart [3,4].
In addition, ADAM17 is implicated in a wide range of cardiovascular pathologies [5] and its expression is increased in HF [6,7]. ADAM17 is known as a sheddase of ACE2, but also as the TNF-α converting enzyme (TACE) [8]. According to Palacios et al. [382], increased levels of ADAM17 are correlated not only with mortality, but also with increased circulation of soluble forms of TNF-α and its corresponding receptors (soluble TNFR1/2)—key mediators of the COVID-19-associated cytokine storm [383,384] and the activation of inflammatory cells like macrophages and neutrophils [385]. Thus, pre-existing HF and associated enhanced ADAM17 expression might predispose an organism to enhanced pro-inflammatory cell activation.
1: https://www.nature.com/articles/nrcardio.2014.28
2: https://doi.org/10.1016/j.jacc.2020.01.014
3: https://doi.org/10.1016/j.stemcr.2021.07.012
4: https://doi.org/10.1161/CIRCRESAHA.121.319060
5: https://link.springer.com/article/10.1007/s00018-021-03779-w
6: https://doi.org/10.1016/j.ejheart.2004.02.007
7: https://doi.org/10.1161/01.CIR.99.25.3260
8: https://doi.org/10.3390/ijms22168423
9: https://doi.org/10.1016/j.hsr.2021.100011
10: https://doi.org/10.3389/fimmu.2020.01446
11: https://doi.org/10.1016/j.cell.2020.11.025
Diet
Compounds found in foods may be able to affect hyperinflammation via inflammatory mediators
- Piperine (found in black pepper), inhibits the production of IFN- and IL-2 in human peripheral blood mononuclear cells [399] and neutralizes free radicals and ROS [400].
- Linoin, a compound found in lemon, has been found to inhibit CD4+ T-cell proliferation by inhibition of NF-κB translocation in human cells [401]. The isoflavone Biochanin-A similarly prevents cell proliferation and LPS-induced inflammatory mediator release in vitro [402].
- Increased fiber intake in humans is shown to reduce Creactive protein [403].
- Parthenolide, a potent phenolic compound, inhibited inflammatory mediators in vitro in microglia, monocytes, macrophages, and neutrophils, including IL-6, NF–kB, and TNF- [404,405].
- Arachidonic acid, a fatty acid found in numerous foods, enhances the function of -amino butyric acid (GABA) receptors, which attenuates severe inflammatory illness in coronavirus-infected mice. This contrasts with other dietary fatty acids, which induce systemic inflammation [406].
- 399: http://doi.org/10.4238/2012.March.14.5
- 400: http://doi.org/10.1358/mf.2000.22.5.796644
- 401: http://doi.org/10.1016/j.ejphar.2011.08.035
- 402: http://doi.org/10.1016/j.ejphar.2010.11.026
- 403: http://doi.org/10.1038/ejcn.2009.8
- 404: http://doi.org/10.1002/ptr.3732
- 405: http://doi.org/10.1002/ptr.6776
- 406: http://doi.org/10.1186/s40246-020-00297-x